An enzyme class
Reactions measured:
- L-Arginine <-> CO2 + Agmatine
- S-Adenosyl-L-methionine <-> CO2 + S-Adenosylmethioninamine
- L-Glutamate <-> CO2 + 4-Aminobutanoate
- L-Lysine <-> CO2 + Cadaverine
- L-Ornithine <-> CO2 + Putrescine
- Canavanine <-> CO2 + 2-(3-Aminopropoxy)guanidine

EC 4.1.1.19, arginine decarboxylase (SABIO-RK enzyme)
Other names: L-arginine carboxy-lyase (agmatine-forming); SpeA; L-arginine carboxy-lyase
Class: Lyases > Carbon-carbon lyases > carboxy-lyases